# The Nucleic Acid Transmembrane Transporter (NATT) Families (TC 9.C.27)

Transporter Classification Database family. Class 9: Incompletely Characterized Transport Systems; subclass 9.C: Functionally characterized transporters lacking identified sequences.

The Nucleic Acid Transmembrane Transporter (NATT) Families Transmembrane transport of nucleic acids is a key process in cells, which facilitates cell division, gene expression, and even intercellular communication by exchange of genetic information between cells (Li and Schulman 2019). However, the structural features of nucleic acids, including biodegradability, negative charges, and hydrophilic backbones, prevent free diffusion across the cell membranes. (Dowdy 2017). In fact, it is of biomedical importance to effectively deliver RNA therapeutic agents across cell membranes to exert their intracellular functions. Thanks to the biocompatibility, low immunogenicity, and therapeutic function of nucleic acids (Winkle et al. 2021), several typical delivery techniques based on RNA therapy have been developed to assist in nucleic acid transmembrane transport, such as lipid nanoparticles (LNP) (Mitchell et al. 2021), and polymer‐based nanoparticles (Duncan 2003), viral or bacterial agents (Lundstrom K., Vaccines 2020, 9, 1187), and membrane‐penetrating peptides (Furukawa et al. 2020). In addition, inspired by the way that natural channels transport ions, only a few nucleic acid and protein transport models based on membrane‐spanning nanopores have been reported (Thomsen et al. 2019). Finally, single-stranded nucleic acid transmembrane molecular carriers based on positively charged helical foldamers have been developed (Ge et al. 2024). None of these systems are natural carriers, and therefore, no amino acid sequences are available for them.